MNXR193286: enoyl-[acyl-carrier-protein] reductase (NADPH, Si-specific)

Reaction: a (4S)-4-methylhexanoyl-[acp] + NADP(+) = a (2E,4S)-4-methylhex-2-enoyl-[acp] + H(+) + NADPH
Mass and charge balanced.
Compounds:
- a (4S)-4-methylhexanoyl-[acp] (MNXM1133895; metacycM:4-Methylhexanoyl-ACP), C21H37N3O9PS*2, charge -1, SMILES [*]N[C@@H](COP(=O)([O-])OCC(C)(C)[C@@H](O)C(=O)NCCC(=O)NCCSC(=O)CC[C@@H](C)CC)C([*])=O
- NADP(+) (MNXM5; chebi:58349), C21H25N7O17P3, charge -3, SMILES NC(=O)C1=CC=C[N+]([C@@H]2O[C@H](COP(=O)([O-])OP(=O)([O-])OC[C@H]3O[C@@H](N4C=NC5=C4N=CN=C5N)[C@H](OP(=O)([O-])[O-])[C@@H]3O)[C@@H](O)[C@H]2O)=C1
- a (2E,4S)-4-methylhex-2-enoyl-[acp] (MNXM1133896; metacycM:4-Methylhexenoyl-ACP), C21H35N3O9PS*2, charge -1, SMILES [*]N[C@@H](COP(=O)([O-])OCC(C)(C)[C@@H](O)C(=O)NCCC(=O)NCCSC(=O)/C=C/[C@@H](C)CC)C([*])=O
- H(+) (MNXM1; mnx:PROTON), H, charge 1, SMILES [H+]
- NADPH (MNXM738702; chebi:57783), C21H26N7O17P3, charge -4, SMILES NC(=O)C1=CN([C@@H]2O[C@H](COP(=O)([O-])OP(=O)([O-])OC[C@H]3O[C@@H](N4C=NC5=C4N=CN=C5N)[C@H](OP(=O)([O-])[O-])[C@@H]3O)[C@@H](O)[C@H]2O)C=CC1
EC numbers: 1.3.1.10 (enoyl-[acyl-carrier-protein] reductase (NADPH, Si-specific)); 1.3.1.104 (enoyl-[acyl-carrier-protein] reductase); 1.3.1.39 (enoyl-[acyl-carrier-protein] reductase (NADPH, Re-specific))

The same reaction in each source database:
- MetaCyc RXN-21639: a (4S)-4-methylhexanoyl-[acp] + NADP+ <= a (2E,4S)-4-methylhex-2-enoyl-[acp] + NADPH + H+
